The proposed signaling pathway via which GEN alleviates chronic vascular inflammatory response in LPS-treated mice
Genistein alleviates chronic vascular inflammatory response via the miR-21/NF-κB p65 axis in lipopolysaccharide-treated mice. Xiaolin Xie, et al. Mol Med Rep. 2021 Mar;23(3):192. PMC7809901, Figure 7

Schematic of the proposed signaling pathway via which GEN alleviates chronic vascular inflammatory response in LPS-treated mice. GEN, genistein; iNOS, inducible nitric oxide synthase; LPS, lipopolysaccharide; miR, microRNA.

Automatic matches of the figure's words to Homo sapiens gene names (unchecked): IRF6, TNF, IL6, NFKB1, NFKB2, REL, RELA, RELB
